Pathway figure: Intersection of COVID-19 and cancer: signaling pathways and treatment implications
Paper: The intersection of COVID-19 and cancer: signaling pathways and treatment implications. Zhi Zong, et al. Mol Cancer. 2021;20:76. PMC8126512, F2
Automatic matches of the figure's words to Homo sapiens gene names (unchecked): XPO1, STAT3, INA, BTK, IL6R
Automatic matches of the figure's words to Mus musculus gene names (unchecked): Xpo1, Stat3, Ina, Btk

Caption: Cytokine signaling in lung cancer and coronavirus disease 2019 (COVID-19). Interleukin (IL)-6 accumulates as a result of nuclear factor (NF)-κB activation or stimulation by other cytokines, such as tumor necrosis factor (TNF)-α. The accumulated IL-6 plays a key role in a systemic hyperactivated immune response known as the cytokine storm. IL-6 serves as a driver of tumor progression, and several cancer-related risk factors may in turn boost IL-6 expression, driving the unfavorable cytokine storm. Furthermore, cytokine overproduction exacerbates COVID-19, and elevated IL-6 levels have been observed in patients with severe COVID-19. IL-6-mediated Janus kinase (JAK)/signal transducer and activator of transcription (STAT) signaling is initiated by the binding of IL-6 to the IL-6 receptor (IL-6R) and subsequent interaction with gp130. The IL-6/IL-6R/gp130 complex, then, activates JAK enzymes, which phosphorylate gp130, providing docking sites for STAT3. JAK, then, phosphorylates STAT3 and subsequently induces the transcription of multiple target genes. XPO1 inhibitors such as selinexor and verdinexor abolish XPO1-mediated IκB export, thus reducing NF-κB pathway and decreasing the production of proinflammatory cytokines. Bruton tyrosine kinase (BTK) inhibitors inhibit NF-κB signaling, resulting in reduced IL-6 production. Corticosteroids inhibit TNF-α-mediated IL-6 mRNA expression. Other targeted therapeutics for the treatment of cancer and COVID-19, such as IL-6R antibodies and JAK inhibitors, are shown
